Organism: Clostridium scindens ATCC 35704
Source: RegPrecise 3
Regulator type: RNA regulatory element
Size: 1 genes in 1 operons
Method: comparative genomics reconstruction; positions are relative to the first gene's start codon

Regulated operons:
Operon metK
  Element: TCTCTTATTCAGAGC... at -263 (score 57.2)
  metK (CLOSCI_00966): S-adenosylmethionine synthetase (EC 2.5.1.6)

Regulon: SAM regulon
Biological process: Methionine biosynthesis
Effector: S-adenosylmethionine
Regulator family: RF00162
Regulog: SAM - Clostridiaceae
